Glycerophospholipid metabolism in Methanococcus maripaludis (strain DSM 14266 / JCM 13030 / NBRC 101832 / S2 / LL)

Class: Membrane lipid metabolism

Member: Geranylgeranylglyceryl phosphate synthase, gene MMP0007, UniProt Q6M1A9, EC 2.5.1.41
  sn-glycerol 1-phosphate + (2E,6E,10E)-geranylgeranyl diphosphate = sn-3-O-(geranylgeranyl)glycerol 1-phosphate + diphosphate [RHEA:23404]
  Cofactors: Mg(2+)
  Location: Cytoplasm
  Evidence for the pathway: by sequence model
Member: Digeranylgeranylglycerophospholipid reductase, gene MMP0388, UniProt Q6M083, EC 1.3.-.-
  a 2,3-bis-O-(geranylgeranyl)-sn-glycerol 1-phospholipid + 8 AH2 => a 2,3-bis-O-phytanyl-sn-glycerol 1-phospholipid + 8 A [RHEA:64376]
  2,3-bis-O-(geranylgeranyl)-sn-glycerol 1-phosphate + 8 AH2 => 2,3-bis-O-(phytanyl)-sn-glycerol 1-phosphate + 8 A [RHEA:64368]
  CDP-2,3-bis-O-(geranylgeranyl)-sn-glycerol + 8 AH2 => CDP-2,3-bis-O-(phytanyl)-sn-glycerol + 8 A [RHEA:84207]
  archaetidylserine + 8 AH2 => 2,3-bis-O-phytanyl-sn-glycero-3-phospho-L-serine + 8 A [RHEA:84215]
  Cofactors: FAD
  Evidence for the pathway: by sequence model
Member: Digeranylgeranylglyceryl phosphate synthase, gene MMP1677, UniProt Q6LWN2, EC 2.5.1.42
  sn-3-O-(geranylgeranyl)glycerol 1-phosphate + (2E,6E,10E)-geranylgeranyl diphosphate = 2,3-bis-O-(geranylgeranyl)-sn-glycerol 1-phosphate + diphosphate [RHEA:18109]
  Cofactors: Mg(2+)
  Location: Cell membrane; Multi-pass membrane protein
  Evidence for the pathway: by sequence model
Member: CDP-archaeol synthase, gene carS (MMP1698), UniProt Q6LWL1, EC 2.7.7.67
  2,3-bis-O-(geranylgeranyl)-sn-glycerol 1-phosphate + CTP + H(+) = CDP-2,3-bis-O-(geranylgeranyl)-sn-glycerol + diphosphate [RHEA:25690]
  Cofactors: Mg(2+)
  Location: Cell membrane; Multi-pass membrane protein
  Function: Catalyzes the formation of CDP-2,3-bis-(O-geranylgeranyl)-sn-glycerol (CDP-archaeol) from 2,3-bis-(O-geranylgeranyl)-sn-glycerol 1-phosphate (DGGGP) and CTP. This reaction is the third ether-bond-formation step in the biosynthesis of archaeal membrane lipids.
  Evidence for the pathway: by sequence model
Member: Glycerol-1-phosphate dehydrogenase [NAD(P)+], gene egsA (MMP0225), UniProt Q6M0P4, EC 1.1.1.261
  sn-glycerol 1-phosphate + NAD(+) = dihydroxyacetone phosphate + NADH + H(+) [RHEA:21412]
  sn-glycerol 1-phosphate + NADP(+) = dihydroxyacetone phosphate + NADPH + H(+) [RHEA:21416]
  Cofactors: Zn(2+)
  Location: Cytoplasm
  Function: Catalyzes the NAD(P)H-dependent reduction of dihydroxyacetonephosphate (DHAP or glycerone phosphate) to glycerol 1-phosphate (G1P). The G1P thus generated is used as the glycerophosphate backbone of phospholipids in the cellular membranes of Archaea.
  Evidence for the pathway: by sequence model
